Binding of growth factors and hormones to their respective receptors or ligands serves a pivotal role in Beta-cell proliferation
Cellular signaling pathways regulating β-cell proliferation as a promising therapeutic target in the treatment of diabetes. Wen-Juan Jiang, et al. Exp Ther Med. 2018 Oct;16(4):3275-3285. PMC6143874, F2

Binding of growth factors and hormones to their respective receptors or ligands serves a pivotal role in β-cell proliferation. K-Ras is a principal regulator of β-cell proliferation through its mediation of B-Raf-ERK and Rasf1a. CRTC2 and NFAT combine with the promoters of cell-cycle activating agents, including cyclins A and D, cMyc, cdk2/4 and FOXM (a member of the FOX family of transcription factors), and participate in AKT signaling to activate β-cell proliferation. Circles of the same color represent signals within the same pathway. Red and black lines indicate inhibition and promotion, respectively. CaM, calmodulin; NFAT, nuclear factor of activated T cells; CRTC2; carbohydrate response element-binding-regulated transcription coactivator-2; cdk, cyclin-dependent kinase; PI3K, phosphoinositide 3-kinase; PLGF, placental growth factor; PLGFR, placental growth factor receptor; TGFβ1; transforming growth factor β1; TGFβ1R; transforming growth factor β1 receptor; Pref1, preadipocyte factor 1; Pref1R, preadipocyte factor 1 receptor; TH, thyroid hormone; TRs, TH receptors; T3, 3,5,3′-Triidothyronine; FOXO1, forkhead box protein O1; Pdx1, pancreatic and duodenal homeobox 1; EZH2, enhancer of zeste homolog 2; PDGF, platelet-derived growth factor; IGF-1, insulin-like growth factor 1; RTK, receptor tyrosine kinase; Ras, rat sarcomas.

Possible Homo sapiens genes, matched automatically to the figure's text: TGFB1, TH, IGF1, SMAD7, CRTC2, CDK2, EZH2, FOXO1, RAB43, PDX1
Possible Mus musculus genes, matched automatically to the figure's text: Tgfb1, Th, Smad7, Crtc2, Cdk2, Ezh2, Foxo1, Rab43, Pdx1, Cm
